Caption: General pathway of AuNP@PEI@CD@Porphyrin synthesis [].
Paper: Porphyrin/Chlorin Derivatives as Promising Molecules for Therapy of Colorectal Cancer. Fatima Dandash, et al. Molecules. 2021 Dec;26(23):7268. PMC8659284, F21
Pathway figure: Porphyrin/Chlorin Derivatives as Promising Molecules for Therapy of Colorectal Cancer
